Signaling by Apelin/APLN mediated by APLNR receptor (Human)
GO-CAM causal activity model. Organism: Homo sapiens.
Gene products: APLN, APLNR, ARRB1, ARRB2, GNAI1

Steps, upstream to downstream:
1. hormone activity, enabled by APLN [PMID 22810587]
   input: APLNR [PMID 22810587, PMID 38428423]
   occurs in: extracellular region [PMID 22810587, PMID 38428423]
   part of: apelin receptor signaling pathway (part of coronary vasculature development) [PMID 22810587, PMID 38428423]
   directly negatively regulates (-) step 2 (APLNR mechanoreceptor activity) [PMID 22810587]
   directly positively regulates (+) step 3 (APLNR apelin receptor activity) [PMID 22810587]
2. mechanoreceptor activity, enabled by APLNR [PMID 22810587]
   occurs in: plasma membrane [PMID 38428423]
   part of: positive regulation of cardiac muscle hypertrophy in response to stress [GO_REF:0000024]
3. apelin receptor activity, enabled by APLNR [PMID 22810587, PMID 38428423]
   input: GNAI1 [PMID 38428423]
   occurs in: plasma membrane [PMID 38428423]
   part of: apelin receptor signaling pathway (part of coronary vasculature development (part of negative regulation of cardiac muscle hypertrophy in response to stress)) [PMID 22810587, PMID 38428423]
   directly positively regulates (+) step 6 (GNAI1 G protein activity) [PMID 22810587, PMID 38428423]; step 5 (ARRB2 molecular adaptor activity) [PMID 22810587, PMID 38428423]; step 4 (ARRB1 molecular adaptor activity) [PMID 22810587, PMID 38428423]
4. molecular adaptor activity, enabled by ARRB1 [PMID 22810587]
   input: APLNR [PMID 22810587]
   occurs in: cytoplasm [PMID 16325578]
   part of: G protein-coupled receptor internalization [PMID 12582207]
5. molecular adaptor activity, enabled by ARRB2 [PMID 22810587]
   input: APLNR [PMID 22810587]
   occurs in: cytoplasm [PMID 16325578]
   part of: G protein-coupled receptor internalization (part of positive regulation of cardiac muscle hypertrophy) [PMID 10644702]
6. G protein activity, enabled by GNAI1 [PMID 38428423]
   occurs in: cytoplasmic side of plasma membrane [PMID 17635935]
   part of: adenylate cyclase-inhibiting G protein-coupled receptor signaling pathway [PMID 38428423]